Ligand: SPINT1
Organism: Homo sapiens
Protein name: Kunitz-type protease inhibitor 1

Receptors in cell-cell communication lists:
ST14 (Suppressor of tumorigenicity 14 protein): listed by CellTalkDB, Cellinker (via LIANA), EMBRACE (via LIANA), LIANA consensus, LRdb, NicheNet v2, OmniPath ligrecextra, Ramilowski 2015, iTALK; literature supported; PMID 10373425, 23443661, 16713569